Organism: Saccharolobus islandicus (strain M.16.27) (Sulfolobus islandicus)

Member: Geranylgeranylglyceryl phosphate synthase, gene M1627_1956, UniProt C3MZJ5, EC 2.5.1.41
  sn-glycerol 1-phosphate + (2E,6E,10E)-geranylgeranyl diphosphate = sn-3-O-(geranylgeranyl)glycerol 1-phosphate + diphosphate [RHEA:23404]
  Cofactors: Mg(2+)
  Location: Cytoplasm
  Function: Prenyltransferase that catalyzes the transfer of the geranylgeranyl moiety of geranylgeranyl diphosphate (GGPP) to the C3 hydroxyl of sn-glycerol-1-phosphate (G1P). This reaction is the first ether-bond-formation step in the biosynthesis of archaeal membrane lipids.
  Evidence for the pathway: by sequence model
Member: CDP-archaeol synthase, gene carS (M1627_1414), UniProt C3N5M2, EC 2.7.7.67
  2,3-bis-O-(geranylgeranyl)-sn-glycerol 1-phosphate + CTP + H(+) = CDP-2,3-bis-O-(geranylgeranyl)-sn-glycerol + diphosphate [RHEA:25690]
  Cofactors: Mg(2+)
  Location: Cell membrane; Multi-pass membrane protein
  Function: Catalyzes the formation of CDP-2,3-bis-(O-geranylgeranyl)-sn-glycerol (CDP-archaeol) from 2,3-bis-(O-geranylgeranyl)-sn-glycerol 1-phosphate (DGGGP) and CTP. This reaction is the third ether-bond-formation step in the biosynthesis of archaeal membrane lipids.
  Evidence for the pathway: by sequence model
Member: Glycerol-1-phosphate dehydrogenase [NAD(P)+], gene egsA (M1627_1432), UniProt C3N5P0, EC 1.1.1.261
  sn-glycerol 1-phosphate + NAD(+) = dihydroxyacetone phosphate + NADH + H(+) [RHEA:21412]
  sn-glycerol 1-phosphate + NADP(+) = dihydroxyacetone phosphate + NADPH + H(+) [RHEA:21416]
  Cofactors: Zn(2+)
  Location: Cytoplasm
  Evidence for the pathway: by sequence model

Pathway: glycerophospholipid metabolism (membrane lipid metabolism) in Saccharolobus islandicus (strain M.16.27) (Sulfolobus islandicus).
